lanostenol
Homo sapiens, Comparative Toxicogenomics Database, MeSH C015316

Lanostenol results in decreased activity of protein:
- HMGCR (PMID 18024962)

Interactions in context:
- CYP51A1 mRNA results in decreased abundance of lanostenol (PMID 23125191)
